Equol
Mus musculus, Comparative Toxicogenomics Database, MeSH D060754

Equol results in decreased expression of mRNA:
- Cyp11a1, Cyp17a1, Cyp19a1 (PMID 26876617)

Equol results in increased expression of mRNA:
- Il4 (PMID 16108819)

Equol results in increased expression of protein:
- Il4 (PMID 16108819)

Interactions in context:
- Equol inhibits the reaction [Lipopolysaccharides results in increased expression of CD86 protein] (PMID 21945492)

Effects on cell and tissue processes:
- Equol affects androgen metabolic process, in Ovarian Follicle (PMID 26876617)
- [Equol affects androgen metabolic process] which results in decreased abundance of Androstenedione, in Ovarian Follicle (PMID 26876617)
- [Equol affects androgen metabolic process] which results in decreased abundance of Testosterone, in Ovarian Follicle (PMID 26876617)
- Equol affects estrogen metabolic process, in Ovarian Follicle (PMID 26876617)
- [Equol affects estrogen metabolic process] which results in decreased abundance of Estradiol, in Ovarian Follicle (PMID 26876617)
- Equol results in increased ovarian follicle atresia, in Ovarian Follicle (PMID 26876617)
- Equol results in decreased positive regulation of antral ovarian follicle growth, in Ovarian Follicle (PMID 26876617)
- Equol results in increased positive regulation of apoptotic process, in Ovarian Follicle (PMID 26876617)
- Equol affects progesterone metabolic process, in Ovarian Follicle (PMID 26876617)
- [Equol affects progesterone metabolic process] which results in decreased abundance of Progesterone, in Ovarian Follicle (PMID 26876617)
